Type: synthetic organic, approved drug

Targets:
1. Catechol-O-methyltransferase [COMT] (inhibitor, inhibition; pKi 8.7; human; membrane-bound enzyme; PMID 7703232)
2. Catechol-O-methyltransferase [COMT] (inhibitor, inhibition; pKi 9.5; human; soluble enzyme; PMID 7703232)
3. mitochondrial pyruvate carrier 1 like [MPC1L] (inhibitor, inhibition; pIC50 6.2; human; PMID 35278701)
4. mitochondrial pyruvate carrier 2 [MPC2] (inhibitor, inhibition; pIC50 6.2; human; PMID 35278701)

Ligand: entacapone